PEX29 (SGD:S000002887)
GO-CAM causal activity model. Organism: Saccharomyces cerevisiae S288C.

Annotated activities:
- PEX29 acts in ER-dependent peroxisome organization [genetic interaction: PMID 27129769]
- PEX29 has no recorded molecular function [no data found: GO_REF:0000015]
- PEX29 acts in peroxisome organization [direct assay: PMID 12707309]
Other statements:
- PEX29 (located in endoplasmic reticulum) [direct assay: PMID 27129769]
- PEX29 (located in peroxisomal membrane) [direct assay: PMID 12707309]
- PEX29 (located in peroxisome) [direct assay: PMID 27129769]